Organism: Escherichia coli APEC O1
EC: 5.1.3.24
Specific function: Converts alpha-N-acetylneuranimic acid (Neu5Ac) to the beta-anomer, accelerating the equilibrium between the alpha- and beta-anomers. Probably facilitates sialidase-negative bacteria to compete sucessfully for limited amounts of extracellular Neu5Ac, which is likely taken up in the beta-anomer. In addition, the rapid removal of sialic acid from solution might be advantageous to the bacterium to damp down host responses.

## Gene Ontology
Biological process: carbohydrate metabolic process
Cellular component: periplasmic space
Molecular function: racemase and epimerase activity, acting on carbohydrates and derivatives

## References
PMID 17293413

Protein: N-acetylneuraminate epimerase (gene NANM, UniProt A1AJH6, HMDBP14223); also called N-acetylneuraminate mutarotase, Sialic acid epimerase, Neu5Ac mutarotase